# long-chain-alcohol:NAD+ oxidoreductase
KEGG reaction R01998

[Equation]
Long-chain alcohol + H2O + 2 NAD+ <=> Long-chain carboxylate + 2 NADH + 2 H+

[Compounds]
H2O (C00001, H2O)
NAD+ (C00003, C21H28N7O14P2)
NADH (C00004, C21H29N7O14P2)
H+ (C00080, H)
Long-chain alcohol (C00339, CH3OR)
Long-chain carboxylate (C00347, C3H5O2R)

[Substrate-product pairs]
NAD+ / NADH (RC00001)

[Enzymes]
long-chain-alcohol dehydrogenase (EC 1.1.1.192)

[Cross-references]
RHEA: 17980
